# hsa-miR-5000-5p

Organism: Homo sapiens
Source: miRTarBase
Content: experimentally tested microRNA to target interactions; genes are those of the organism named

Weak evidence from HITS-CLIP, PMID 19536157 (2):
LIPC PLCE1

Weak evidence from HITS-CLIP, PMID 21572407 (1):
- SPPL2A (signal peptide peptidase like 2A)

Weak evidence from HITS-CLIP, PMID 23313552 (1):
C1orf52

Weak evidence from HITS-CLIP, PMID 23824327 (8):
PGM2 MYOZ3 PPP5D1P RTN2 LRATD2 CDK9 HNRNPC KALRN

Weak evidence from HITS-CLIP, PMID 24906430 (1):
- CLEC14A (C-type lectin domain containing 14A)

Weak evidence from HITS-CLIP, PMID 27418678 (1):
- CCNI2 (cyclin I family member 2)

Weak evidence from PAR-CLIP, PMID 20371350 (10):
- TCERG1 (transcription elongation regulator 1)
- RBM41 (RNA binding motif protein 41)
- NAT10 (N-acetyltransferase 10)
- ZNF678 (zinc finger protein 678)
- PTGES3L (prostaglandin E synthase 3 like)
- COASY (Coenzyme A synthase)
- MYBL1 (MYB proto-oncogene like 1)
- PSEN1 (presenilin 1)
- ITGA9 (integrin subunit alpha 9)
- EMC8 (ER membrane protein complex subunit 8)

Weak evidence from PAR-CLIP, PMID 21572407 (10):
- SALL3 (spalt like transcription factor 3)
- PREPL (prolyl endopeptidase like)
- UBE2B (ubiquitin conjugating enzyme E2 B)
- MAP4K2 (mitogen-activated protein kinase kinase kinase kinase 2)
- RNF141 (ring finger protein 141)
- GOLIM4 (golgi integral membrane protein 4)
- ARL13B (ARF like GTPase 13B)
- ECHDC1 (ethylmalonyl-CoA decarboxylase 1)
- ZFHX3 (zinc finger homeobox 3)
- FBXO28 (F-box protein 28)

Weak evidence from PAR-CLIP, PMID 22012620 (6):
ATF3 C7orf33 FOXO1 PROX2 SLC8A3 SYNM

Weak evidence from PAR-CLIP, PMID 22291592 (1):
IPO7

Weak evidence from PAR-CLIP, PMID 23446348 (2):
CD59, RAP1A

Weak evidence from PAR-CLIP, PMID 23592263 (15):
- HRK (harakiri, BCL2 interacting protein)
- TNRC6A (trinucleotide repeat containing adaptor 6A)
- ANKRD46 (ankyrin repeat domain 46)
- IKZF3 (IKAROS family zinc finger 3)
- EIF5 (eukaryotic translation initiation factor 5)
- GPR157 (G protein-coupled receptor 157)
- MAPK1 (mitogen-activated protein kinase 1)
- SHOC2 (SHOC2 leucine rich repeat scaffold protein)
- BTBD3 (BTB domain containing 3)
- TRIB3 (tribbles pseudokinase 3)
- IGFBP5 (insulin like growth factor binding protein 5)
- DYNLL2 (dynein light chain LC8-type 2)
- KLHL15 (kelch like family member 15)
- ALDH9A1 (aldehyde dehydrogenase 9 family member A1)
- ZBTB35 (zinc finger and BTB domain containing 35)

Weak evidence from PAR-CLIP, PMID 26701625 (5):
RFESD, PRRC2B, MCL1, MYH14, H2AX

Weak evidence from PAR-CLIP, PMID 27292025 (7):
- MIEF2 (mitochondrial elongation factor 2)
- ADAR (adenosine deaminase RNA specific)
- MAOA (monoamine oxidase A)
- CASP8 (caspase 8)
- STK26 (serine/threonine kinase 26)
- PIP4K2C (phosphatidylinositol-5-phosphate 4-kinase type 2 gamma)
- COMT (catechol-O-methyltransferase)
